slc30a6 (ZFIN:ZDB-GENE-040426-1838)
GO-CAM causal activity model. Organism: Danio rerio.

Annotated activities:
- slc30a6 acts causally upstream of or within zinc ion transport [sequence similarity: PMID 16500426]
- slc30a6 has zinc ion transmembrane transporter activity [sequence similarity: PMID 16500426]